TEX41 (Homo sapiens): relations recorded in Comparative Toxicogenomics Database
This database curates links between chemicals and genes. Its gene-to-gene pairs are inferred by rule, often only because both genes are linked to the same chemical, so the cited papers may not show a direct effect.

TEX41 has its expression controlled by NOG [PMID 27188386].
TEX41 is affected by (+)-catechin [PMID 24763279]; 4,4'-sulfonyldiphenol [PMID 31601247]; S-(1,2-dichlorovinyl)-L-cysteine [PMID 35811015]; bisphenol A [PMID 31601247]; dorsomorphin [PMID 27188386]; fulvestrant [PMID 31601247]; lipopolysaccharide [PMID 35811015]; valproic acid [PMID 27188386].